MNXR182119: R364-RXN.c.metaexp.NADP_NADPH

Reaction: 2 H(+) (MNXM1) + 2 NADPH (MNXM738702) + 4-nitrobenzoate (MNXM8152) = 2 NADP(+) (MNXM5) + 4-hydroxylaminobenzoate (MNXM6886) + H2O (WATER)
Mass and charge balanced.
EC numbers: 1.7.1.-

The same reaction in each source database:
- Rhea 80195: 4-nitrobenzoate + 2 NADPH + 2 H(+) = 4-hydroxylaminobenzoate + 2 NADP(+) + H2O
- ModelSEED rxn37016 (R364-RXN.c.metaexp.NADP_NADPH): 2 NADPH + 2 H+ + 4-Nitrobenzoic acid = H2O + 2 NADP + 4-hydroxylaminobenzoate
